TNFRSF10C: innate immunity interactions
Curated in InnateDB. Organism: Homo sapiens.

- TNFRSF10C physically interacts with RAP1A (physical interaction). antibody array, umbilical vein endothelial cell line, PMID 15207703